# 1-aci-Nitro-2-phenylethane
KEGG compound C21623

Properties:
Formula: C8H9NO2
Exact mass: 151.0633
Mol weight: 151.16

Reactions:
(E)-Phenylacetaldoxime + [Reduced NADPH---hemoprotein reductase] + Oxygen <=> 1-aci-Nitro-2-phenylethane + [Oxidized NADPH---hemoprotein reductase] + H2O (R11738, EC 1.14.14.45)
1-aci-Nitro-2-phenylethane + Glutathione <=> S-[(Z)-N-Hydroxy(phenyl)acetimidoyl]-L-glutathione + H2O (R11739, EC 1.14.14.45)

Cross-references:
PubChem: 340650287
